Organism: Homo sapiens
Source: miRTarBase
Content: experimentally tested microRNA to target interactions; genes are those of the organism named

Repressed targets with strong evidence (1):
- SOCS3 (suppressor of cytokine signaling 3): Luciferase reporter assay, qRT-PCR, Western blotting (site CCACAUCCUCUCCUCCGGGACA); PMID 33854373

Weak evidence from HITS-CLIP, PMID 19536157 (1):
INKA2

Weak evidence from HITS-CLIP, PMID 23313552 (1):
C6orf141

Weak evidence from HITS-CLIP, PMID 23824327 (2):
- GK5 (glycerol kinase 5)
- STXBP2 (syntaxin binding protein 2)

Weak evidence from PAR-CLIP, PMID 21572407 (1):
ZNF487

Weak evidence from PAR-CLIP, PMID 23446348 (4):
GOLGA8J, F8A3, GOLGA8IP, F8A2

Weak evidence from PAR-CLIP, PMID 23592263 (4):
- CARD10 (caspase recruitment domain family member 10)
- PTGES2 (prostaglandin E synthase 2)
- SLC29A2 (solute carrier family 29 member 2)
- ZFHX3 (zinc finger homeobox 3)

Weak evidence from PAR-CLIP, PMID 26701625 (4):
- TOR2A (torsin family 2 member A)
- AKT1S1 (AKT1 substrate 1)
- BSG (basigin (Ok blood group))
- VPS37B (VPS37B subunit of ESCRT-I)

Weak evidence from PAR-CLIP, PMID 27292025 (1):
NF2

microRNA: hsa-miR-4449
